Possible Homo sapiens genes, matched automatically to the figure's text: C3, ATR, CR2, CR1, CP

Caption: Scheme of possible pathways by which liposomes can “hit” PIM cells via C activation; example for the case of PEGylated liposomal doxorubicin (Doxil) and other PEGylated NPs. Liposomes bind anti-PEG antibodies, which activate C via the classical pathway (CP). The liberated C cleavage products stimulate a variety of innate immune and blood cells (e.g., PIM cells, macrophages, mast cells, basophils, granulocytes, platelets) via different receptors, illustrated with color-coded arrows and surface shapes for different receptors. These signaling pathways represent CARPA, but allergy-mediating phagocytic cells could also be activated without the involvement of C (i.e., C-independent pseudoallergy, “CIPA.” Outward arrows show the known secretory products that can mediate allergic symptoms. Continuous and dotted lines represent known and hypothetical activation mechanisms. Abbreviations: ATR, anaphylatoxin receptor; C3b “opsonin pathway,” mediated by C3b, iC3b, and C3d(g) via CR1 (CD35), CR2 (CD21), and CR3 (CD11b/CD18) (blue); “C1q-C1qR pathway” (brown); “MBL/ficolin-MBL-R pathway” (red); “terminal complement complex (C5b-9) direct stimulation pathway” (blue); potential additional stimulation mechanisms include Fc-mediated IgG/IgM binding to FcγRIIB (CD32)/FcγR (CD351) (violet); and PEG binding to pattern recognition receptors (PRRs), e.g., Toll-like receptor 2 and/or 6 and/or other PRR, as a consequence of mimicking pathogen-associated molecular patterns (PAMPs) (green). Reproduced from () with permission.
Paper: The Critical Choice of Animal Models in Nanomedicine Safety Assessment: A Lesson Learned From Hemoglobin-Based Oxygen Carriers. Peter Bedőcs, et al. Front Immunol. 2020;11:584966. PMC7649120, F6
Pathway figure: Scheme of possible pathways by which liposomes can “hit” PIM cells via C activation; example for the case of PEGylated liposomal doxorubicin (Doxil) and other PEGylated NPs
